Predicted human protein complexes, hu.MAP 2.0, confidence level 5 of 5 (1 is the highest)

Complex 01753: PIP4K2B, ZRANB2
Complex 01756: CAVIN1, MB21D2, KCNJ6
Complex 01757: TRIOBP, OTUD4, CORO6, HTRA4, RETN, GLI4, UACA, VTN
Complex 01758: SLC15A1, SMIM20
Complex 01760: PDXDC1, CD244, POMT2, POMT1, RFTN2
Complex 01761: UBXN2A, VCPKMT, UBXN6, VCF1
Complex 01764: TINAGL1, RENBP, CD59, P3H1
Complex 01767: MT-ATP6, ATP5F1E, ATP5F1D, TAS2R41, ATP5ME, ATP5PF, ATP5MF, PIGM
Complex 01769: SULT2B1, ANKRD22, TRIM29, TREX2, ENDOU, EVPL, KLK9, FCF1, PPL
Complex 01775: ZDHHC6, ADAM33, LRRC27, HMOX1
Complex 01780: ANGPTL4, CDK11A, WDR47
Complex 01788: PPP2R5B, PPP2R5C, PPP2R5E, PPP2R5A, FAM43A, PRR14, WNT3A, WNT3
Complex 01790: JARID2, NRBP2, AEBP2, PHF19, SUZ12, EZH1, EZH2, PHF1, EPOP, EED
Complex 01791: GSTT2B, SPDL1, NMD3
Complex 01799: BANF1, RTF2
Complex 01801: CCDC90B, SARAF, DERL2, UBAC2, MCUR1, STOM, VRK2, FAF2
Complex 01805: ANGPTL2, COPZ1, LETM1, APEH
Complex 01806: ASPSCR1, UBXN2A, VCPKMT, UBXN6
Complex 01807: OTUD4, LAMC3, TRAF1, HTRA4, TRAF2, SNX29, TANK
Complex 01808: NUDCD2, DDX3Y
Complex 01809: GABRE, BSCL2, HMBS
Complex 01814: TMEM45A, SLC1A3, KCTD2, KCTD5
Complex 01816: GAS2L1, CDKN2C, WDR45B, PLCG1
Complex 01819: SPATA22, XPNPEP3, NEFM, NEFL, NEFH, INA, VIM, NES, DES
Complex 01825: RNASEH2C, RNASEH2B, RNASEH2A, EHBP1L1, NHLRC2, PRMT7, SPAST, CMTR1, SETD3, FKBP4, CHID1, VAT1
Complex 01826: CTNND1, LONP1
Complex 01827: SPATA24, DCAF17, ZMAT3, ACTA2
Complex 01828: S100A9, S100A8, S100A7
Complex 01832: PALM2AKAP2, CDK5RAP2, SYNJ2BP, PRKAR2A, PRKAR2B, AKAP14, PRKACG, AKAP13, PRKACB, CRYBG3, AKAP11, PRKACA, AKAP9, AKAP5, CEP68, AKAP1, MAP2, PRKX, MSI2
Complex 01833: RABIF, DNM3, DNM1, DNM2
Complex 01835: MPHOSPH6, POLA2, FRG1
Complex 01838: DNAH14, CETN2, CETN3, POC5
Complex 01839: LAMB1, LAMA5, UGGT2, LAMB2, LAMB4, LAMC1, EEA1, AGA
Complex 01848: FAM209A, UBASH3B
Complex 01849: ANXA3, AHNAK, GRK2, GRK3
Complex 01851: RSPRY1, GALNT3, MACIR, STK16
Complex 01853: RSC1A1, ZNF521, ZNF423, SARM1, ZG16B, DDI2
Complex 01855: TM9SF3, XPO1
Complex 01857: ARFGAP2, THAP11, HCFC1, THAP2
Complex 01861: CSDE1, ZNFX1